Relations of Homo sapiens USP43 in Comparative Toxicogenomics Database, through Pathway Commons
Pathway Commons computed the links between genes from records about chemicals. Many just mean that two genes share a chemical or a treatment in the cited papers.

USP43 has its expression controlled by NOG [PMID 27188386].
USP43 is affected by Arsenic [PMID 25304211]; CGP 52608 [PMID 28238834]; N(alpha)-methyl-L-tryptophan [PMID 31054353]; aflatoxin B1 [PMID 20106945, 22100608]; aristolochic acid A [PMID 33212167]; benzo[a]pyrene [PMID 32234424]; bis(2-ethylhexyl) phthalate [PMID 31163220]; bisphenol A [PMID 31601247]; caffeine [PMID 35688186]; cisplatin [PMID 27392435]; clothianidin [PMID 31626844]; cyclosporin A [PMID 20106945]; dorsomorphin [PMID 27188386]; entinostat [PMID 26272509, 27188386]; leflunomide [PMID 28988120]; mercury dibromide [PMID 27188386]; p-chloromercuribenzoic acid [PMID 26272509, 27188386]; panobinostat [PMID 27188386]; paracetamol [PMID 29067470, 33387578]; phenylmercury acetate [PMID 26272509, 27188386]; quercetin [PMID 21632981]; quinolin-8-ol [PMID 21632981]; sodium dodecyl sulfate [PMID 31734321]; sulforaphane [PMID 31838189]; valproic acid [PMID 23179753, 24383497, 26272509, 27188386].
USP43 is affected by vorinostat [PMID 26272509, 27188386].
USP43 is in a complex with RORA.